Copper Sulfate
Orbicella franksi, Comparative Toxicogenomics Database, MeSH D019327

Copper Sulfate results in decreased expression of mRNA:
- AQR, BCAS2, USP5 (PMID 23268349)

Copper Sulfate results in increased expression of mRNA:
- MC4R, PXDNL (PMID 23268349)

Effects on cell and tissue processes:
- Copper Sulfate results in increased positive regulation of cellular response to oxidative stress, in Tissues (PMID 23268349)
